Organism: Escherichia coli K-12 MG1655
EC: 2.4.1.1
General function: Involved in phosphorylase activity
Specific function: Phosphorylase is an important allosteric enzyme in carbohydrate metabolism. Enzymes from different sources differ in their regulatory mechanisms and in their natural substrates. However, all known phosphorylases share catalytic and structural properties

Reactions:
Glycogen + Phosphate => Glucose 1-phosphate (PMID 21988831)
Phosphate <=> Glucose 1-phosphate (R01821, R06050)
Alpha-D-glucose 1-phosphate + Amylose <=> Phosphate + Glycogen
Maltotetraose + Phosphate => Maltotriose + Alpha-D-glucose 1-phosphate
branching glycogen + Phosphate => Glucose 1-phosphate

Pathways:
Secondary metabolites: Trehalose Biosynthesis and Metabolism (PW000968); Starch and sucrose metabolism (PW000941)

Metabolites:
1,4-alpha-D-glucan; Amylose; Glucose 1-phosphate; Glycogen; Inorganic phosphate; Maltoheptaose; Maltohexaose; Maltopentaose; Maltotetraose; Maltotriose; Phosphate

Gene Ontology:
Function: binding; catalytic activity; cofactor binding; phosphorylase activity; pyridoxal phosphate binding; transferase activity; transferase activity, transferring glycosyl groups; transferase activity, transferring hexosyl groups
Process: carbohydrate metabolic process; metabolic process; primary metabolic process

References:
PMID 9278503, PMID 6283313, PMID 16738553, PMID 10220320, PMID 3155826, PMID 3037809, PMID 2845225, PMID 6339728, PMID 16397293, PMID 6986282, PMID 10469642, PMID 9009262, PMID 18723842

Protein: Maltodextrin phosphorylase (malP, b3417, UniProt P00490)